Optimising the combination dosing strategy of abemaciclib and vemurafenib in BRAF-mutated melanoma xenograft tumours
Optimising the combination dosing strategy of abemaciclib and vemurafenib in BRAF-mutated melanoma xenograft tumours. Sonya C Tate, et al. Br J Cancer. 2016 Mar 15;114(6):669-679. PMC4800303, F1

Schematic representation of the integrated semimechanistic PK/PD model describing (A) vemurafenib-meditated efficacy under non-resistant conditions through inhibition of the MAPK pathway and the cell cycle, and (B) acquisition of resistance to vemurafenib by the upregulation of the MAPK pathway and abemaciclib-mediated efficacy through cell cycle arrest and increased dependence on Total Rb for survival. Arrowheads denote positive relationships, flatheads denote negative relationships. Red arrows indicate route of efficacy; purple arrows indicate elevation of baseline biomarker levels as a result of vemurafenib resistance. Shaded boxes denote observed compartments. Parameters are defined in the text.
